FabR2 regulon
Hahella chejuensis KCTC 2396, RegPrecise 3

Biological process: Fatty acid biosynthesis
Effector: Unsaturated acyl-CoA; Unsaturated acyl-ACP
Regulator family: TetR
Regulator locus tag: HCH_05140
Regulog: FabR2 - Oceanospirillales/Alteromonadales
Regulator type: Transcription factor
Regulation mode: repressor
Size: 4 genes in 2 operons
Method: comparative genomics reconstruction; positions are relative to the first gene's start codon

Regulated operons:
- desC-desB. Site: TGTGAACAACTGTATATT at -61 (score 4.8). Genes: desC (HCH_03838): Flavodoxin reductases (ferredoxin-NADPH reductases) family 1; desB (HCH_03837): Acyl-CoA delta-9-desaturase, DesB.
- fabA-fabB. Site: TCTATACATCTGTATTTT at -206 (score 5.1). Genes: fabA (HCH_06403): 3-hydroxydecanoyl-[acyl-carrier-protein] dehydratase (EC 4.2.1.60); fabB (HCH_06402): 3-oxoacyl-[acyl-carrier-protein] synthase, KASI (EC 2.3.1.41).
